A lipid-related gene of Homo sapiens (LIPID MAPS Proteome Database).

EC Number: 3.1.-.-
Similarity: Belongs to the glycerophosphoryl diester phosphodiesterase family.
Similarity: Contains 1 GP-PDE domain.
Subcellular Location: Membrane ; Multi-pass membrane protein .
GO function: glycerophosphodiester phosphodiesterase activity (IEA); metal ion binding (IEA)
GO process: glycerol metabolic process (IEA); lipid metabolic process (IEA)
GO component: integral component of membrane (IEA)
Domains: Glycerophosphoryl diester phosphodiesterase; PLC-like phosphodiesterase, TIM beta/alpha-barrel domain

Together, these records describe GDPD4, glycerophosphodiester phosphodiesterase domain containing 4 (Homo sapiens).